Zymosterol biosynthesis in Trypanosoma cruzi (strain CL Brener)

Class: Steroid biosynthesis

Sub-pathway: zymosterol from lanosterol
Step 1 of 6: Sterol 14-alpha demethylase, gene CYP51, UniProt Q7Z1V1, EC 1.14.14.154
  a 14alpha-methyl steroid + 3 reduced [NADPH--hemoprotein reductase] + 3 O2 = a Delta(14) steroid + formate + 3 oxidized [NADPH--hemoprotein reductase] + 4 H2O + 4 H(+) [RHEA:54028] PMID:16321980
  Cofactors: heme
  Location: Membrane; Single-pass membrane protein
  Evidence for the pathway: by similarity
